# hsa-miR-20b-5p

Organism: Mus musculus
Source: miRTarBase
Content: experimentally tested microRNA to target interactions; genes are those of the organism named

Repressed targets with strong evidence (1):
- Bambi (BMP and activin membrane-bound inhibitor): Luciferase reporter assay, qRT-PCR, Western blot (site GTTCTGCTGACAGGAGCACTTTT, GTTCTGCTGACAGGACGTGAAAT); PMID 25898012

Weak evidence from HITS-CLIP聽, PMID 24038734 (2):
Fem1a, Piwil2
